Reaction: Reduced acceptor (MNXM1102420) + adenine (MNXM168) + 3-hydroxybenzaldehyde (MNXM2483) = 3-Hydroxybenzyladenine (MNXM166182) + ubiquinone-0 (MNXM7858) + H2O (WATER)
Not balanced or not checked.
Compounds:
- Reduced acceptor (MNXM1102420; sabiorkM:3063)
- adenine (MNXM168; chebi:16708), C5H5N5, charge 0, SMILES NC1=C2N=CNC2=NC=N1
- 3-hydroxybenzaldehyde (MNXM2483; chebi:16207), C7H6O2, charge 0, SMILES O=CC1=CC(O)=CC=C1
- 3-Hydroxybenzyladenine (MNXM166182; sabiorkM:18781), C12H11N5O, charge 0, SMILES NC1=C2N=CN=C2NC(CC2=CC(O)=CC=C2)=N1
- ubiquinone-0 (MNXM7858; chebi:27906), C9H10O4, charge 0, SMILES COC1=C(OC)C(=O)C(C)=CC1=O
- H2O (WATER; mnx:WATER), H2O, charge 0, SMILES [H]O[H]

The same reaction in each source database:
- SABIO-RK: H2O + 2,3-Dimethoxy-5-methyl-1,4-benzoquinone + 3-Hydroxybenzyladenine = Adenine + 3-Hydroxybenzaldehyde + Reduced acceptor

Names: cytokinin dehydrogenase
EC numbers: 1.5.99.12 (cytokinin dehydrogenase)
Source identifiers: SABIO-RK 6629
MetaNetX MNXR132831
